# XylR regulon

Organism: Bacillus clausii KSM-K16
Source: RegPrecise 3
Regulator type: Transcription factor
Regulation mode: repressor
Size: 6 genes in 2 operons
Method: comparative genomics reconstruction; positions are relative to the first gene's start codon

Regulated operons:
Operon xylA-xylB-galM
  Site: ACTTAGTTTAAATAATAAACAAACC at -45 (score 6.3)
  xylA (ABC0572): Xylose isomerase (EC 5.3.1.5)
  xylB (ABC0573): Xylulose kinase (EC 2.7.1.17)
  galM (ABC0574): Aldose 1-epimerase (EC 5.1.3.3)
Operon ABC3215-ABC3214-ABC3213
  Site: ACTTAGTTTATTTCATAAACAAACA at -56 (score 6.4)
  ABC3215: Possible alpha-xyloside ABC transporter, substrate-binding component
  ABC3214: Possible alpha-xyloside ABC transporter, permease component
  ABC3213: Possible alpha-xyloside ABC transporter, permease component

Biological process: Xylose utilization
Effector: Xylose
Regulator family: ROK
Regulator locus tag: ABC0575
Regulog: XylR - Bacillales
